RTT109
Saccharomyces cerevisiae, iPTMnet

Note: the organism is that of the substrates

Substrates (acetylation sites) (1):
- RTT109 (H3 histone acetyltransferase RTT109): K290 (UniProt); PMID 18568037
